Reaction: a 5-formyl-2'-deoxycytidine in DNA + 2-oxoglutarate + O2 = a 5-carboxyl-2'-deoxycytidine in DNA + CO2 + succinate
Not balanced or not checked.
Compounds:
- a 5-formyl-2'-deoxycytidine in DNA (MNXM1090683; rheaG:13656)
- 2-oxoglutarate (MNXM1368744; chebi:16810), C5H4O5, charge -2, SMILES O=C([O-])CCC(=O)C(=O)[O-]
- O2 (MNXM735438; chebi:15379), O2, charge 0, SMILES O=O
- a 5-carboxyl-2'-deoxycytidine in DNA (MNXM1090684; rheaG:13657)
- CO2 (MNXM13; chebi:16526), CO2, charge 0, SMILES O=C=O
- succinate (MNXM25; chebi:30031), C4H4O4, charge -2, SMILES O=C([O-])CCC(=O)[O-]

The same reaction in each source database:
- Rhea: a 5-formyl-2'-deoxycytidine in DNA + 2-oxoglutarate + O2 = a 5-carboxyl-2'-deoxycytidine in DNA + succinate + CO2 + H(+)

Names: methylcytosine dioxygenase
EC numbers: 1.14.11.80 (methylcytosine dioxygenase)
Source identifiers: Rhea 53832
MetaNetX MNXR170149
